# Rdh16 (Retinol dehydrogenase 16, O54909), Mus musculus

Lipid metabolism enzyme curated in SwissLipids (SLP:000000799). Curated reactions: 4.

- 9-cis-retinol + NAD+ => H+ + NADH + 9-cis-retinal [RHEA:42053]
- 11-cis-retinol + NAD+ => NADH + H+ + 11-cis-retinal [RHEA:42061]
- androsterone + NAD+ => NADH + 5alpha-androstane-3,17-dione + H+ [RHEA:20382]
- NAD+ + 5alpha-androstane-3alpha,17beta-diol => 17beta-hydroxy-5alpha-androstan-3-one + H+ + NADH [RHEA:42005]